Caption: Model of serotonergic regulation of Aβ metabolism. Serotonin receptors are activated on the cell surface, which initiates a signaling cascade that leads to ERK phosphorylation and activation. ERK appears to increase α-secretase cleavage and may reduce γ-secretase cleavage of APP. The particular serotonin receptor subtypes responsible for ERK activation in this paradigm are unknown. Not all receptors or ligands that activate ERK will alter APP processing, however similar to serotonin, NMDA receptors can also modulate APP processing through the ERK pathway.
Paper: Serotonin signaling is associated with lower amyloid-β levels and plaques in transgenic mice and humans. John R. Cirrito, et al. Proc Natl Acad Sci U S A. 2011 Sep 6;108(36):14968-14973. PMC3169155, F5
Pathway figure: Model of serotonergic regulation of AB metabolism
